GW 4064
organism not stated, Comparative Toxicogenomics Database, MeSH C412815

GW 4064 binds to protein:
- NR1H4 (PMID 20091679)

GW 4064 results in increased activity of protein:
- NR1H4 (PMID 22467244)

Interactions in context:
- GW 4064 promotes the reaction [NR1H4 protein binds to NCOA1 protein] (PMID 15307955)
- epigallocatechin gallate inhibits the reaction [GW 4064 promotes the reaction [NR1H4 protein binds to NCOA2 protein]] (PMID 22178739)
- GW 4064 promotes the reaction [NR1H4 protein binds to NCOA2 protein] (PMID 22178739)
- GW 4064 binds to and results in increased activity of NR1H4 protein (PMID 15307955, 16037943, 16269825)
